MARK1 (Homo sapiens): relations recorded in PhosphoSitePlus

MARK1 changes the state of MAPT [PMID 7706316, 8163474, 8318230, 8858002, 8999860, 9062903 and 189 more].
MARK1 controls phosphorylation of DIXDC1 [PMID 23312004, 23749302, 27829159]; FEZ1 [PMID 27247180, 27251275, 28930676, 35172151]; MAPT [PMID 7706316, 8163474, 8318230, 8858002, 8999860, 9062903 and 189 more]; TNK1 [PMID 16964243, 18669648, 18691976, 19369195, 19651622, 19664994 and 19 more].
MARK1 has its phosphorylation controlled by STK11 [PMID 14976552, 17192257, 17573348, 18691976, 19276368, 19362540 and 20 more].